NAD(+) biosynthesis in Caldicellulosiruptor saccharolyticus (strain ATCC 43494 / DSM 8903 / Tp8T 6331)

Class: Cofactor biosynthesis

Sub-pathway: deamido-NAD(+) from nicotinate D-ribonucleotide
Step 1 of 1: Probable nicotinate-nucleotide adenylyltransferase, gene nadD (Csac_1815), UniProt A4XKG5, EC 2.7.7.18
  nicotinate beta-D-ribonucleotide + ATP + H(+) = deamido-NAD(+) + diphosphate [RHEA:22860]
  Function: Catalyzes the reversible adenylation of nicotinate mononucleotide (NaMN) to nicotinic acid adenine dinucleotide (NaAD).
  Evidence for the pathway: by sequence model

Sub-pathway: quinolinate from iminoaspartate
Step 1 of 1: Quinolinate synthase, gene nadA (Csac_1777), UniProt A4XKC7, EC 2.5.1.72
  iminosuccinate + dihydroxyacetone phosphate => quinolinate + phosphate + 2 H2O + H(+) [RHEA:25888]
  Cofactors: [4Fe-4S] cluster
  Location: Cytoplasm
  Function: Catalyzes the condensation of iminoaspartate with dihydroxyacetone phosphate to form quinolinate.
  Evidence for the pathway: by sequence model
